Estrogen receptor antagonism leading to reproductive dysfunction
Adverse outcome pathway 30, AOP-Wiki
OECD status: Under Review

Abstract:
This adverse outcome pathway details the linkage between antagonism of estrogen receptor in females and the adverse effect of reduced cumulative fecundity in repeat-spawning fish species. Cumulative fecundity is the most apical endpoint considered in the OECD 229 Fish Short Term Reproduction Assay. The OECD 229 assay serves as screening assay for endocrine disruption and associated reproductive impairment (OECD 2012a). Cumulative fecundity is one of several variables known to be of demographic significance in forecasting fish population trends. Therefore, this AOP has utility in supporting the application of measures of ER antagonism, or in silico predictions of the ability to antagonize ER as a means to identify chemicals with known potential to adversely affect fish populations.

Events in order:
1. Molecular initiating event: Antagonism, Estrogen receptor [molecular level]
2. Key event: Reduction, Vitellogenin synthesis in liver [tissue level]
3. Key event: Reduction, Plasma vitellogenin concentrations [organ level]
4. Key event: Reduction, Vitellogenin accumulation into oocytes and oocyte growth/development [cellular level]
5. Key event: Reduction, Cumulative fecundity and spawning [individual level]
6. Adverse outcome: Decrease, Population growth rate [population level]

Causal links:
- Antagonism, Estrogen receptor -> Reduction, Vitellogenin synthesis in liver (adjacent, evidence high, quantitative understanding low)
- Reduction, Vitellogenin synthesis in liver -> Reduction, Plasma vitellogenin concentrations (adjacent, evidence high, quantitative understanding moderate)
- Reduction, Plasma vitellogenin concentrations -> Reduction, Vitellogenin accumulation into oocytes and oocyte growth/development (adjacent, evidence moderate, quantitative understanding low)
- Reduction, Vitellogenin accumulation into oocytes and oocyte growth/development -> Reduction, Cumulative fecundity and spawning (adjacent, evidence moderate, quantitative understanding moderate)
- Reduction, Cumulative fecundity and spawning -> Decrease, Population growth rate (adjacent, evidence moderate, quantitative understanding moderate)

Taxa (evidence): zebra danio, fathead minnow, medaka
Life stages: Adult, reproductively mature (high)
Sex: Female (high)

Regulatory relevance (Decrease, Population growth rate):
Maintenance of sustainable fish and wildlife populations (i.e., adequate to ensure long-term delivery of valued ecosystem services) is a widely accepted regulatory goal upon which risk assessments and risk management decisions are based.

Overall assessment:
- Overall Assessment of the AOP
- Concordance of dose-response relationships:
- In a 42 d static renewal exposure to tamoxifen, significant, concentration dependent reduction in the number of clutches and cumulative fecundity were observed for zebrafish (Wester et al. 2003).
- A concentration-dependent reduction in circulating vitellogenin concentrations was detected in female medaka exposed to tamoxifen for 21 d (Sun et al. 2007b). Vitellogenin reductions occurred at a lower concentration (i.e., ≥ 25 μg tamoxifen/L) than reductions in fecundity (i.e., 625 μg tamoxifen/L).
- Temporal concordance among the key events and adverse effect: To date, there are no time-course studies that allow for robust evaluation of the temporal concordance of the entire AOP. However, the temporal concordance of some of the key event relationships has been established. Specifically, reductions in transcription of vitellogenin mRNAs have been shown to precede changes in circulating vitellogenin concentrations.
- Consistency:
- In zebrafish exposed to tamoxifen, reductions in the number of clutches and cumulative egg production were predicted to result in population reductions, although this was in conjunction with altered sex ratios as a concurrent effect in a partial life-cycle test (Wester et al. 2003).
- In medaka co-exposed to 17β-estradiol (E2; 200 ng/L) and 10, 50, or 250 μg tamoxifen/L, exposure to 250 μg tamoxifen significantly reduced fecundity compared to both controls and fish exposed to E2 alone (Sun et al. 2009).
- Fecundity was significantly reduced in medaka exposed to 625 μg tamoxifen/L (Sun et al. 2007b).
- Increases in atretic oocytes and oviducts filled with degenerated eggs were observed in female zebrafish exposed to tamoxifen (Wester et al. 2003). Reduced vitellogenin immuno staining was observed in tamoxifen-exposed zebrafish, based on blind semi-quantitative scoring (van der Ven et al. 2007; Wester et al. 2003). The results are therefore consistent with the AOP.
- In Japanese medaka co-exposed to E2 and tamoxifen for 21 d, both plasma vitellogenin and fecundity were reduced in a tamoxifen concentration-dependent manner (Sun et al. 2009). Although from a co-exposure, the results are broadly consistent with the AOP.
- In Japanese medaka exposed to tamoxifen for 21 d, plasma vitellogenin in females was reduced in a concentration-dependent manner and cumulative fecundity was reduced at the maximum concentration tested (Sun et al. 2007b). The results are consistent with the AOP.
- Dietary exposure to tamoxifen was also shown to reduce circulating vitellogenin concentrations in female medaka (Chikae et al. 2004). The results are consistent with the AOP.
- In tilapia co-injected with E2 or o,p-DDT, tamoxifen inhibited the stimulatory effects of E2 and o,p-DDT on plasma vitellogenin (measured as alkaline labile phosphorous). Alkaline labile phosphorous was not reduced following injection with tamoxifen alone (Leanos-Castaneda et al. 2002). These results are neither entirely consistent nor inconsistent with the AOP.
- Uncertainties, inconsistencies, and data gaps:
- In a 42 d in vivo, flow through, exposures to tamoxifen citrate, no significant reductions in circulating vitellogenin or cumulative fecundity were detected (Williams et al. 2007). The results are therefore inconsistent with the AOP.
- Some uncertainty remains regarding which ER subtype(s) regulates vitellogenin gene expression in the liver of fish. In general, the literature suggests a close interplay between several ER subtypes in the regulation of vitellogenesis. Consequently, at present, the AOP is generalized to impacts on all ER subtypes, even though it remains possible that impacts on a particular sub-type may drive the adverse response.
- Griffin et al. reported that morpholino knock-downs of either esr1 (ERα) or esr2b (ERβb) prevented estradiol-mediated induction of vitellogenin expression in zebrafish (Griffin et al. 2013).
- Using selective agonists agonists and antagonists for ERα and ERβ, it was concluded that ERβ was primarily responsible for inducing vitellogenin production in rainbow trout and that compounds exhibiting ERα selectivity would not be detected using a vitellogenin bioassay (Leanos-Castaneda and Van Der Kraak 2007). However, a subsequent study conducted in tilapia concluded that agonistic and antagonistic characteristics of mammalian, isoform-specific ER agonists and antagonists, cannot be reliably extrapolated to piscine ERs (Davis et al. 2010).
- Expression of both ERα1 and ERβ1 were strongly correlated with plasma vitellogenin concentrations over the reproductive cycle of rainbow trout (Nagler et al. 2012).
- Based on RNA interference knock-down experiments Nelson and Habibi proposed a model in which all ER subtypes are involved in E2-mediated vitellogenesis, with ERβ isoforms stimulating expression of both vitellogenin and ERα gene expression, and ERα helping to drive vitellogenesis, particularly as it becomes more abundant following sensitization (Nelson and Habibi 2010).
- There remains uncertainty as to whether there is a direct biological linkage, as opposed to correlation only, between impaired VTG uptake into oocytes and impaired spawning/reduced cumulative fecundity. Plausible biological connections have been hypothesized but have not yet been tested experimentally.

Domain of applicability:
Life Stage: This AOP applies to sexually mature animals. Sex: This AOP applies to females. Taxonomic Applicability: Based on the taxonomic applicability of the component key events, this AOP could potentially apply to most oviparous chordates.
Domain(s) of Applicability
- Sex: The AOP applies to females only
- Life stages: The relevant life stages for this AOP are reproductively mature adults. This AOP does not apply to adult stages that lack a sexually mature ovary, for example as a result of seasonal or environmentally-induced gonadal senescence (i.e., through control of temperature, photo-period, etc. in a laboratory setting).
- Taxonomic: At present, the assumed taxonomic applicability domain of this AOP is class Osteichthyes. In all likelihood, the AOP will also prove applicable to all classes of fish (e.g., Agnatha and Chondrithyes as well). Additionally, all the key events described should be conserved among all oviparous vertebrates, suggesting that the AOP may also have relevance for amphibians, reptiles, and birds. However, species-specific differences in reproductive strategies/life histories, ADME (adsorption, distribution, metabolism, and elimination), compensatory reproductive endocrine responses may influence the outcomes, particularly from a quantitative standpoint.

Weight of evidence:
The weight of evidence for each of the KERs comprising the AOP are ranked moderate to strong. Biological plausibility at the molecular and cellular level of the early key events is very strong. Some uncertainties regarding the mechanistic details of the connection between reduced vtg availability and uptake limit the strength of evidence to some degree. However, there are considerable evidence to support the idea that ER antagonism can ultimately lead to reproductive failure. Overall weight of evidence is moderate.

Quantitative considerations:
A quantitative relationship between ER antagonism (the MIE) and reductions in vitellogenin transcription and translation have not been well established. However, a correlative relationship between plasma vitellogenin concentrations and cumulative fecundity has been reported (Miller et al. 2007) and applied for quantitative modeling (Ankley et al.

References:
- OECD. 2012a. Test no. 229: Fish short term reproduction assay. Paris, France:Organization for Economic Cooperation and Development.
- Wester P, van den Brandhof E, Vos J, van der Ven L. 2003. Identification of endocrine disruptive effects in the aquatic environment - a partial life cycle assay in zebrafish. (RIVM Report). Bilthoven, the Netherlands:Joint Dutch Environment Ministry
- Sun L, Zha J, Spear PA, Wang Z. 2007b. Tamoxifen effects on the early life stages and reproduction of japanese medaka (oryzias latipes). Environmental toxicology and pharmacology 24:23-29.
- Sun L, Zha J, Wang Z. 2009. Effects of binary mixtures of estrogen and antiestrogens on japanese medaka (oryzias latipes). Aquatic toxicology 93:83-89.
- Williams TD, Caunter JE, Lillicrap AD, Hutchinson TH, Gillings EG, Duffell S. 2007. Evaluation of the reproductive effects of tamoxifen citrate in partial and full life-cycle studies using fathead minnows (pimephales promelas). Environmental toxicology and chemistry / SETAC 26:695-707.
- van der Ven LT, van den Brandhof EJ, Vos JH, Wester PW. 2007. Effects of the estrogen agonist 17beta-estradiol and antagonist tamoxifen in a partial life-cycle assay with zebrafish (danio rerio). Environmental toxicology and chemistry / SETAC 26:92-99.
- Chikae M, Ikeda R, Hasan Q, Morita Y, Tamiya E. 2004. Effects of tamoxifen, 17alpha-ethynylestradiol, flutamide, and methyltestosterone on plasma vitellogenin levels of male and female japanese medaka (oryzias latipes). Environmental toxicology and pharmacology 17:29-33.
- Leanos-Castaneda O, Van Der Kraak G. 2007. Functional characterization of estrogen receptor subtypes, eralpha and erbeta, mediating vitellogenin production in the liver of rainbow trout. Toxicology and applied pharmacology 224:116-125.
- Griffin LB, January KE, Ho KW, Cotter KA, Callard GV. 2013. Morpholino mediated knockdown of eralpha, erbetaa and erbetab mrnas in zebrafish (danio rerio) embryos reveals differential regulation of estrogen-inducible genes. Endocrinology.
- Davis LK, Katsu Y, Iguchi T, Lerner DT, Hirano T, Grau EG. 2010. Transcriptional activity and biological effects of mammalian estrogen receptor ligands on three hepatic estrogen receptors in mozambique tilapia. The Journal of steroid biochemistry and molecular biology 122:272-278.
- Nagler JJ, Cavileer TD, Verducci JS, Schultz IR, Hook SE, Hayton WL. 2012. Estrogen receptor mrna expression patterns in the liver and ovary of female rainbow trout over a complete reproductive cycle. General and comparative endocrinology 178:556-561.
- Nelson ER, Habibi HR. 2010. Functional significance of nuclear estrogen receptor subtypes in the liver of goldfish. Endocrinology 151:1668-1676.
- Miller DH, Jensen KM, Villeneuve DL, Kahl MD, Makynen EA, Durhan EJ, Ankley GT. 2007. Linkage of biochemical responses to population-level effects: a case study with vitellogenin in the fathead minnow (Pimephales promelas). Environ. Toxicol. Chem. 26: 521-527.